Relations of Homo sapiens FSHB in Comparative Toxicogenomics Database, through Pathway Commons (part 2 of 2)
This database curates links between chemicals and genes. Its gene-to-gene pairs are inferred by rule, often only because both genes are linked to the same chemical, so the cited papers may not show a direct effect.

FSHB changes the state of IL12A [PMID 8263139, 17028438, 17099214, 17656051, 18325989, 18511507 and 23 more]; IL12B [PMID 8263139, 17028438, 17099214, 17656051, 18325989, 18511507 and 23 more]; IL1B [PMID 8263139, 16934544, 17028438, 18535249, 19081562, 19501113 and 12 more]; IL1RN [PMID 8263139, 16934544, 17028438, 18535249, 19081562, 19501113 and 12 more]; IL6 [PMID 8263139, 12538720, 15528032, 15983630, 16134523, 16317058 and 35 more]; ILK [PMID 8263139, 17028438, 18535249, 19081562, 19501113, 22067323 and 13 more]; INF2 [PMID 8263139, 17028438, 18535249, 19081562, 19501113, 22067323 and 12 more]; INHBA [PMID 8263139, 17028438, 17099214, 17636213, 17656051, 18325989 and 24 more]; IRS1 [PMID 8263139, 17028438, 18535249, 19081562, 19435893, 19501113 and 12 more]; ITGB3BP [PMID 8263139, 17028438, 18535249, 19081562, 19501113, 22067323 and 12 more]; ITIH1 [PMID 21520325]; JMJD1C [PMID 8263139, 17028438, 18535249, 19081562, 19501113, 22067323 and 12 more]; JPT2 [PMID 8263139, 17028438, 18535249, 19081562, 19501113, 22067323 and 12 more]; JUN [PMID 8263139, 17028438, 17088408, 17395694, 18535249, 19081562 and 13 more]; JUND [PMID 8263139, 17028438, 18535249, 19081562, 19501113, 22067323 and 12 more]; KARS1 [PMID 8263139, 17028438, 18535249, 19081562, 19501113, 22067323 and 12 more]; KAT2B [PMID 8263139, 17028438, 18535249, 19081562, 19501113, 22067323 and 12 more]; KAT5 [PMID 8263139, 17028438, 18535249, 19081562, 19501113, 22067323 and 13 more]; KHDRBS2 [PMID 8263139, 17028438, 18535249, 19081562, 19501113, 22067323 and 12 more]; KLK3 [PMID 8263139, 9231780, 15950459, 16648561, 16951154, 17028438 and 21 more]; KLRC1 [PMID 8263139, 17028438, 17962382, 18535249, 19081562, 19501113 and 12 more]; KLRC3 [PMID 8263139, 17028438, 17395694, 18535249, 19081562, 19501113 and 12 more]; KMT2B [PMID 8263139, 17028438, 18535249, 19081562, 19501113, 22067323 and 12 more]; KMT2C [PMID 8263139, 17028438, 18535249, 19081562, 19501113, 22067323 and 14 more]; KMT2D [PMID 8263139, 17028438, 18535249, 19081562, 19501113, 22067323 and 13 more].
FSHB changes the state of KRT19 [PMID 8263139, 17028438, 18535249, 19081562, 19501113, 20160136 and 12 more]; KRT28 [PMID 8263139, 17028438, 18535249, 19081562, 19501113, 22067323 and 12 more]; KRT33B [PMID 8263139, 17028438, 18535249, 19081562, 19501113, 22067323 and 12 more]; L1CAM-AS1 [PMID 8263139, 17028438, 18535249, 19081562, 19501113, 22067323 and 12 more]; LCN2 [PMID 8263139, 17028438, 18535249, 19081562, 19501113, 19698761 and 12 more]; LCOR [PMID 8263139, 17028438, 18535249, 19081562, 19501113, 22067323 and 14 more]; LEP [PMID 16048798, 17099214, 17656051, 18325989, 18511507, 18535249 and 13 more]; LHB [PMID 909588, 2685008, 3299987, 7655650, 8263139, 15535423 and 20 more]; LHX4 [PMID 8263139, 17028438, 18535249, 19081562, 19501113, 22067323 and 12 more]; LLGL2 [PMID 8263139, 17028438, 17962382, 18535249, 19081562, 19501113 and 12 more]; LMNB2 [PMID 8263139, 17028438, 18535249, 19081562, 19501113, 22067323 and 12 more]; LRRFIP1 [PMID 8263139, 17028438, 18535249, 19081562, 19501113, 22067323 and 12 more]; MAGOH [PMID 8263139, 17028438, 18535249, 19081562, 19501113, 22067323 and 12 more]; MAK [PMID 8263139, 16951154]; MAP4K3 [PMID 8263139, 17028438, 18535249, 19081562, 19501113, 22067323 and 12 more]; MBD2 [PMID 8263139, 17028438, 18535249, 19081562, 19501113, 20631324 and 13 more]; MED1 [PMID 8263139, 15650019, 17028438, 18535249, 19081562, 19501113 and 14 more]; MED25 [PMID 8263139, 17028438, 18535249, 19081562, 19501113, 22067323 and 12 more]; MEN1 [PMID 8263139, 17028438, 18535249, 19081562, 19501113, 22067323 and 12 more]; MGMT [PMID 8263139, 17028438, 18535249, 19081562, 19501113, 22067323 and 12 more]; MIR34B [PMID 8263139, 17028438, 18535249, 19081562, 19501113, 22067323 and 12 more]; MMP1 [PMID 8263139, 17028438, 17157789, 18535249, 19081562, 19501113 and 12 more]; MMP2 [PMID 8263139, 17028438, 18535249, 19081562, 19501113, 22067323 and 12 more]; MMP3 [PMID 8263139, 16009159, 17028438, 17099214, 17656051, 18325989 and 23 more]; MMP7 [PMID 8263139, 16009159, 17028438, 17099214, 17656051, 18325989 and 23 more].
FSHB changes the state of MMP9 [PMID 8263139, 17028438, 18535249, 19081562, 19501113, 20951759 and 12 more]; MT-ATP6 [PMID 8263139, 17028438, 18535249, 19081562, 19501113, 21034808 and 12 more]; MTA1 [PMID 8263139, 17028438, 18535249, 19081562, 19501113, 22067323 and 12 more]; MYC [PMID 8263139, 17028438, 17157789, 18535249, 19081562, 19501113 and 15 more]; MYH10 [PMID 8263139, 16901965, 17028438, 18535249, 19081562, 19501113 and 12 more]; N4BP3 [PMID 8263139, 17028438, 18535249, 19081562, 19501113, 22067323 and 12 more]; NCOA1 [PMID 8263139, 10964929, 15070871, 15236964, 15650019, 16489025 and 41 more]; NCOA2 [PMID 8263139, 10964929, 15084758, 16648561, 17028438, 17395694 and 24 more]; NCOA3 [PMID 8263139, 17028438, 17157789, 17395694, 17872375, 17910454 and 26 more]; NCOA6 [PMID 8263139, 17028438, 18535249, 19081562, 19501113, 22067323 and 14 more]; NCOR1 [PMID 8263139, 16648561, 17028438, 17157789, 17872375, 18535249 and 20 more]; NCOR2 [PMID 8263139, 16648561, 17028438, 18535249, 19081562, 19501113 and 13 more]; NDUFS3 [PMID 8263139, 17028438, 18535249, 19081562, 19501113, 22067323 and 12 more]; NELFB [PMID 8263139, 17028438, 18535249, 19081562, 19501113, 22067323 and 14 more]; NEMF [PMID 8263139, 17028438, 18535249, 19081562, 19501113, 22067323 and 12 more]; NFKB1 [PMID 8263139, 10614622, 17028438, 18535249, 19081562, 19501113 and 12 more]; NFKBIB [PMID 8263139, 17028438, 18535249, 19081562, 19501113, 22067323 and 13 more]; NKD1 [PMID 8263139, 17028438, 17962382, 18535249, 19081562, 19501113 and 12 more]; NMNAT1 [PMID 8263139, 17028438, 18535249, 19081562, 19501113, 22067323 and 12 more]; NOTCH1 [PMID 8263139, 17028438, 18535249, 19081562, 19501113, 19838210 and 12 more]; NR0B1 [PMID 8263139, 17028438, 18535249, 19081562, 19501113, 22067323 and 13 more]; NR0B2 [PMID 8263139, 17028438, 18535249, 19081562, 19501113, 22067323 and 13 more]; NR1I2 [PMID 8263139, 14613717, 15070871, 15650019, 16054614, 17028438 and 30 more]; NR1I3 [PMID 8263139, 17028438, 17099214, 17656051, 18325989, 18511507 and 23 more]; NR3C1 [PMID 8263139, 16507850, 17028438, 17099214, 17509631, 17656051 and 26 more].
FSHB changes the state of NR3C2 [PMID 7655650, 8263139, 17105867, 22451503]; NRBF2 [PMID 8263139, 17028438, 18535249, 19081562, 19501113, 22067323 and 12 more]; NRIP1 [PMID 8263139, 15070871, 17028438, 18535249, 19081562, 19501113 and 17 more]; NSD1 [PMID 8263139, 17028438, 18535249, 19081562, 19501113, 22067323 and 13 more]; NTPCR [PMID 8263139, 17028438, 18535249, 19081562, 19501113, 22067323 and 12 more]; ORM1 [PMID 8946472, 16901474, 17099214, 17656051, 18325989, 18511507 and 14 more]; ORM2 [PMID 8946472, 17099214, 17656051, 18325989, 18511507, 18535249 and 13 more]; P2RX4 [PMID 8263139, 17028438, 18535249, 19081562, 19501113, 22067323 and 12 more]; PABPN1 [PMID 8263139, 17028438, 18535249, 19081562, 19501113, 22067323 and 12 more]; PAK6 [PMID 8263139, 17028438, 18535249, 19081562, 19501113, 22067323 and 13 more]; PAPSS1 [PMID 8263139, 17028438, 18535249, 19081562, 19501113, 22067323 and 12 more]; PARP1 [PMID 8263139, 17028438, 18535249, 19081562, 19501113, 21732360 and 13 more]; PCK1 [PMID 8263139, 17028438, 17099214, 17656051, 18325989, 18511507 and 23 more]; PDE4B [PMID 16293762, 18535249]; PDGFA [PMID 8263139, 15866426, 17028438, 18535249, 19081562, 19501113 and 12 more]; PDGFB [PMID 8263139, 15866426, 17028438, 18535249, 19081562, 19501113 and 12 more]; PDK3 [PMID 8263139, 17028438, 18535249, 19081562, 19501113, 22067323 and 12 more]; PELP1 [PMID 8263139, 15466214, 17028438, 18535249, 19081562, 19501113 and 15 more]; PGAM4 [PMID 8263139, 17028438, 18535249, 19081562, 19501113, 22067323 and 12 more]; PGR [PMID 1544902, 4375319, 7414049, 7655650, 8263139, 8812239 and 39 more]; PHB1 [PMID 8263139, 18487222]; PHB2 [PMID 8263139, 17028438, 18535249, 18997820, 19081562, 19501113 and 12 more]; PIAS1 [PMID 8263139, 15666801, 17028438, 18535249, 19081562, 19501113 and 12 more]; PLAT [PMID 3119194, 8263139, 17028438, 18535249, 19081562, 19501113 and 12 more]; PLEKHG3 [PMID 8263139, 17028438, 18535249, 19081562, 19501113, 22067323 and 12 more].
FSHB changes the state of PNRC1 [PMID 8263139, 17028438, 18535249, 19081562, 19501113, 22067323 and 13 more]; PNRC2 [PMID 8263139, 17028438, 18535249, 19081562, 19501113, 22067323 and 12 more]; POLR2A [PMID 8263139, 17028438, 18535249, 19081562, 19501113, 22067323 and 13 more]; POU5F1 [PMID 8263139, 17028438, 18535249, 19081562, 19501113, 22067323 and 13 more]; PPARA [PMID 8263139, 17028438, 18535249, 19081562, 19501113, 22067323 and 12 more]; PPARGC1A [PMID 8263139, 17028438, 18535249, 19081562, 19501113, 22067323 and 13 more]; PPARGC1B [PMID 8263139, 17028438, 18535249, 19081562, 19501113, 22067323 and 12 more]; PPRC1 [PMID 8263139, 17028438, 18535249, 19081562, 19501113, 22067323 and 14 more]; PRAME [PMID 8263139, 17028438, 18535249, 19081562, 19501113, 22067323 and 14 more]; PRKCE [PMID 8263139, 17028438, 18535249, 19081562, 19501113, 22067323 and 12 more]; PRL [PMID 3141044, 8263139, 9112368, 10652244, 12030773, 15811834 and 41 more]; PROX1 [PMID 8263139, 17028438, 18535249, 19081562, 19501113, 22067323 and 13 more]; PSME3 [PMID 8263139, 17028438, 18535249, 19081562, 19501113, 22067323 and 12 more]; PTGS2 [PMID 8263139, 17028438, 17872375, 18535249, 19081562, 19501113 and 12 more]; PTHLH [PMID 8263139, 9790998, 17028438, 18535249, 19081562, 19501113 and 12 more]; PTK2 [PMID 8263139, 9860891, 11335189, 11583108, 11875334, 12387416 and 84 more]; PUF60 [PMID 8263139, 17028438, 18535249, 19081562, 19501113, 22067323 and 12 more]; RABEP1 [PMID 8263139, 17028438, 18535249, 19081562, 19501113, 22067323 and 12 more]; RAP1B [PMID 18535249, 21693435]; RB1 [PMID 8263139, 17028438, 18535249, 19081562, 19501113, 22067323 and 12 more]; RBBP7 [PMID 8263139, 17028438, 18535249, 19081562, 19501113, 22067323 and 12 more]; RBL2 [PMID 8263139, 17028438, 18535249, 19081562, 19501113, 22067323 and 12 more]; RCOR1 [PMID 8263139, 17028438, 18535249, 19081562, 19501113, 22067323 and 12 more]; RELA [PMID 8263139, 10614622, 17028438, 18535249, 19081562, 19501113 and 13 more]; RFFL [PMID 8263139, 17028438, 18535249, 19081562, 19501113, 22067323 and 12 more].
FSHB changes the state of RORA [PMID 8263139, 17028438, 18535249, 19081562, 19501113, 21359227 and 12 more]; SCAND1 [PMID 8263139, 17028438, 18535249, 19081562, 19501113, 22067323 and 12 more]; SCGB2A1 [PMID 8263139, 16020486]; SEMG1 [PMID 8263139, 17028438, 18535249, 19081562, 19501113, 22067323 and 12 more]; SERPINB9 [PMID 8263139, 14617632, 17028438, 18535249, 19081562, 19501113 and 12 more]; SF1 [PMID 8263139, 17028438, 18535249, 19081562, 19501113, 22067323 and 12 more]; SHBG [PMID 7655650, 8263139, 15070871, 15081833, 15556074, 17028438 and 28 more]; SHC1 [PMID 8263139, 16024245, 17028438, 18535249, 19081562, 19501113 and 13 more]; SIN3A [PMID 8263139, 17028438, 18535249, 19081562, 19501113, 19620290 and 12 more]; SIRT1 [PMID 8263139, 17028438, 18535249, 19081562, 19501113, 22067323 and 12 more]; SIRT2 [PMID 8263139, 17028438, 18535249, 19081562, 19501113, 22067323 and 12 more]; SLC25A1 [PMID 8263139, 17028438, 18535249, 19081562, 19501113, 22067323 and 12 more]; SLC30A9 [PMID 8263139, 17028438, 18535249, 19081562, 19501113, 22067323 and 13 more]; SLC39A9 [PMID 7655650, 8263139, 22451503, 31152826]; SMARCA2 [PMID 8263139, 18487222]; SMARCA4 [PMID 8263139, 18487222]; SMC4 [PMID 8263139, 17028438, 18535249, 19081562, 19501113, 22067323 and 12 more]; SMPDL3B [PMID 8263139, 17028438, 18535249, 19081562, 19501113, 22067323 and 12 more]; SMYD1 [PMID 8263139, 17028438, 18535249, 19081562, 19501113, 22067323 and 12 more]; SNRPF [PMID 8263139, 17028438, 18535249, 19081562, 19501113, 22067323 and 12 more]; SOCS3 [PMID 8263139, 16055089, 17028438, 18535249, 19081562, 19501113 and 12 more]; SORBS1 [PMID 8263139, 17028438, 18535249, 19081562, 19501113, 22067323 and 12 more]; SP1 [PMID 8263139, 16675542, 17028438, 17088408, 18535249, 19081562 and 14 more]; SPAG1 [PMID 8263139, 17028438, 18535249, 19081562, 19501113, 22067323 and 12 more]; SPATA13 [PMID 8263139, 17028438, 17962382, 18535249, 19081562, 19501113 and 12 more].
FSHB changes the state of SPTB [PMID 8263139, 17028438, 18535249, 19081562, 19501113, 22067323 and 12 more]; SRA1 [PMID 8263139, 17028438, 18535249, 19081562, 19501113, 22067323 and 12 more]; SRC [PMID 8263139, 15466214, 17028438, 18535249, 19081562, 19501113 and 13 more]; SRPRB [PMID 8263139, 17028438, 18535249, 19081562, 19501113, 22067323 and 12 more]; STUB1 [PMID 8263139, 16037132, 17028438, 18535249, 19081562, 19501113 and 12 more]; SULT1E1 [PMID 8263139, 17028438, 18535249, 19081562, 19501113, 22067323 and 12 more]; TFF1 [PMID 8168101, 8263139, 14617632, 16972788, 17028438, 17157789 and 26 more]; TFF2 [PMID 8263139, 17028438, 18535249, 19081562, 19501113, 20696891 and 12 more]; TGFB1 [PMID 8263139, 16403803, 17028438, 17099214, 17656051, 18325989 and 23 more]; TGFB1I1 [PMID 8263139, 17028438, 18535249, 19081562, 19501113, 22067323 and 12 more]; THEM6 [PMID 8263139, 17028438, 18535249, 19081562, 19501113, 22067323 and 12 more]; THRAP3 [PMID 8263139, 17028438, 18535249, 19081562, 19501113, 22067323 and 12 more]; THRB [PMID 8263139, 15070871, 33049310]; TMEM121B [PMID 8263139, 17028438, 17962382, 18535249, 19081562, 19501113 and 13 more]; TMEM205 [PMID 8263139, 17028438, 18535249, 19081562, 19501113, 22067323 and 12 more]; TMPRSS2 [PMID 8263139, 22258452]; TNF [PMID 7655650, 8263139, 15866426, 17028438, 18535249, 19081562 and 15 more]; TNFAIP6 [PMID 12401803, 21520325]; TOMM70 [PMID 8263139, 17028438, 18535249, 19081562, 19501113, 22067323 and 12 more]; TP53 [PMID 8263139, 17028438, 18535249, 19081562, 19501113, 22067323 and 12 more]; TRAF6 [PMID 7655650, 8263139, 17028438, 18535249, 19081562, 19501113 and 13 more]; TRERF1 [PMID 8263139, 17028438, 18535249, 19081562, 19501113, 22067323 and 12 more]; TRIM2 [PMID 8263139, 17028438, 18535249, 19081562, 19501113, 22067323 and 12 more]; TRIM24 [PMID 8263139, 17028438, 18535249, 19081562, 19501113, 22067323 and 12 more]; TRIP4 [PMID 8263139, 17028438, 18535249, 19081562, 19501113, 22067323 and 12 more].
FSHB changes the state of TRRAP [PMID 8263139, 17028438, 18535249, 19081562, 19501113, 22067323 and 13 more]; TSC22D3 [PMID 8263139, 17028438, 18535249, 19081562, 19501113, 22067323 and 12 more]; TSFM [PMID 8263139, 17028438, 18535249, 19081562, 19501113, 22067323 and 12 more]; TSKU [PMID 8263139, 17028438, 18535249, 19081562, 19501113, 22067323 and 12 more]; TTF1 [PMID 8263139, 17028438, 18535249, 19081562, 19501113, 19698761 and 12 more]; TUBB2A [PMID 8263139, 17028438, 18535249, 19081562, 19501113, 22067323 and 12 more]; TXNRD1 [PMID 8263139, 17028438, 18535249, 19081562, 19501113, 22067323 and 14 more]; UBE2I [PMID 8263139, 15666801, 17028438, 18535249, 19081562, 19501113 and 12 more]; UBE3A [PMID 8263139, 17028438, 18535249, 19081562, 19501113, 22067323 and 13 more]; VDR [PMID 8263139, 17028438, 17088408, 18535249, 19081562, 19501113 and 12 more]; VEGFA [PMID 8263139, 16888808, 17028438, 17099214, 17289903, 17656051 and 28 more]; VIM [PMID 8263139, 17028438, 18535249, 19081562, 19501113, 22067323 and 12 more]; WIPI1 [PMID 8263139, 17028438, 18535249, 19081562, 19501113, 22067323 and 13 more]; WWC1 [PMID 8263139, 17028438, 18535249, 19081562, 19501113, 22067323 and 12 more]; XBP1 [PMID 8263139, 17028438, 18535249, 19081562, 19501113, 20068169 and 13 more]; ZNHIT3 [PMID 8263139, 17028438, 18535249, 19081562, 19501113, 22067323 and 13 more].
FSHB controls consumption of androgen [PMID 17028438, 18535249, 29273543]; estrone [PMID 17028438, 18535249, 29273543].
FSHB controls expression of AKAP12 [PMID 18535249]; AREG [PMID 18535249]; CA2 [PMID 18535249]; CAV1 [PMID 18535249]; CAV2 [PMID 18535249]; CYP11A1 [PMID 18535249]; CYP19A1 [PMID 18535249, 34871762]; EREG; FSHR; HAS2; HSD3B1 [PMID 18535249]; IGF1; INHA [PMID 18535249]; INHBA [PMID 18535249]; LHCGR [PMID 18535249]; PDE4B [PMID 18535249]; PGR; PTX3 [PMID 21520325]; SGK1 [PMID 18535249]; SNAP25 [PMID 18535249]; STAR [PMID 18535249]; TNFAIP6.
FSHB controls production of 17beta-estradiol [PMID 8263139, 17028438, 18535249, 19081562, 19501113, 22067323 and 11 more]; 17beta-hydroxy-5alpha-androstan-3-one [PMID 8263139]; 3',5'-cyclic AMP [PMID 18535249]; estrogen [PMID 17099214]; estrone [PMID 15070871]; hyaluronic acid [PMID 21520325]; pregnenolone [PMID 22798350]; progesterone [PMID 17099214, 17656051, 18325989, 18511507, 18535249, 19081562 and 12 more]; testosterone [PMID 7655650, 8263139, 22451503].
FSHB has its state changed by AKR1C3 [PMID 15535423, 16263811, 16318399, 19010312, 20036328]; ALPP [PMID 1495895, 15535423, 16318399]; AR [PMID 15535423, 16318399, 22107839]; CGA [PMID 15535423, 16318399, 21737371, 22451503]; CGB3 [PMID 2544411, 7589908, 7655650, 8263139, 11559018, 12207160 and 7 more]; CGB5 [PMID 2544411, 7589908, 7655650, 8263139, 11559018, 12207160 and 7 more]; CGB8 [PMID 2544411, 7589908, 7655650, 8263139, 11559018, 12207160 and 7 more]; CYP11B2 [PMID 12783697, 15535423, 16318399]; CYP17A1 [PMID 15535423, 16318399, 21427057, 34536543]; CYP19A1 [PMID 15535423, 16318399, 16949385]; FLG [PMID 28525834, 30245359, 32122340]; HSD17B3 [PMID 15535423, 16318399, 17071532, 17158782]; HSD3B1 [PMID 15535423, 16054388, 16318399]; LHB [PMID 2667955, 6430271, 7589908, 8263139, 11466222, 15535423 and 4 more]; MTNR1B [PMID 15535423, 16318399, 20207350]; PRL [PMID 956353, 2943108, 8977754, 9334596, 12650681, 15535423 and 1 more].
FSHB is affected by 17alpha-ethynylestradiol [PMID 10843175, 11907703, 12013081, 16002536, 16291413]; 17beta-estradiol [PMID 10709760, 10843175, 15936871, 16522720, 16584521]; 2-hydroxyestrone [PMID 6401747]; 3-isobutyl-1-methyl-7H-xanthine [PMID 28859905, 30951242]; CGP 52608 [PMID 28238834]; Copper [PMID 34871762]; DDE [PMID 26895433]; Dioxins [PMID 21262597]; Finrozole [PMID 15781295]; GW 1929 [PMID 21734263]; GW 9662 [PMID 21734263]; Goserelin [PMID 25566615]; LY294002 [PMID 23254195]; N-[2-(4-bromocinnamylamino)ethyl]isoquinoline-5-sulfonamide [PMID 15967414, 18535249]; T-2 toxin [PMID 30951242]; U0126 [PMID 19336472]; alcohol [PMID 8590623]; aminoglutethimide [PMID 9208491]; atrazine [PMID 23583632, 28859905]; benzo[a]pyrene [PMID 27901495]; bezafibrate [PMID 21734263]; bisphenol A [PMID 20064783]; bromocriptine [PMID 86031]; buserelin [PMID 17028438]; cadmium atom [PMID 20455018, 21543284].
FSHB is affected by carbaryl [PMID 16413094]; cetrorelix [PMID 10077358, 17638707]; cimetidine [PMID 435711]; clomiphene [PMID 1915937, 8590623]; copper(II) sulfate [PMID 19549813]; crizotinib [PMID 22488744]; cyclophosphamide [PMID 6788612, 32456565]; cyproterone acetate [PMID 11994349, 16002536]; dienogest [PMID 11994349]; doxorubicin [PMID 17028438]; flutamide [PMID 11228061]; folic acid [PMID 21867686, 25629700]; fulvestrant [PMID 18511507]; hyaluronic acid [PMID 21520325]; lead(0) [PMID 21669282]; letrozole [PMID 15123030]; levonorgestrel [PMID 16291413]; lipopolysaccharide [PMID 19336472]; medroxyprogesterone [PMID 16584521]; medroxyprogesterone acetate [PMID 16236362]; mono(2-ethylhexyl) phthalate [PMID 19501113]; naltrexone [PMID 6323369, 7745028]; propylparaben [PMID 32122340]; risperidone [PMID 18838228]; rolipram [PMID 28859905].
FSHB is affected by sodium arsenite [PMID 28589171]; tamoxifen [PMID 9208491]; testosterone [PMID 15535423, 16318399]; trichlorfon [PMID 17329077]; triciribine [PMID 23254195].
FSHB is in a complex with RORA.